Protein glycosylation in Canis lupus familiaris (Dog) (Canis familiaris)

Class: Protein modification

Member: Beta-1,3-galactosyltransferase 4, gene B3GALT4, UniProt Q5TJE8, EC 2.4.1.62
  a ganglioside GM2 (d18:1(4E)) + UDP-alpha-D-galactose => a ganglioside GM1 (d18:1(4E)) + UDP + H(+) [RHEA:16773]
  a ganglioside GM2 + UDP-alpha-D-galactose => a ganglioside GM1 + UDP + H(+) [RHEA:48280]
  a ganglioside GD2 (d18:1(4E)) + UDP-alpha-D-galactose => a ganglioside GD1b (d18:1(4E)) + UDP + H(+) [RHEA:47568]
  a ganglioside GA2 (d18:1(4E)) + UDP-alpha-D-galactose => a ganglioside GA1 (d18:1(4E)) + UDP + H(+) [RHEA:41960]
  Location: Golgi apparatus membrane; Single-pass type II membrane protein
  Function: Involved in GM1/GD1B/GA1 ganglioside biosynthesis.
Member: Galactosylgalactosylxylosylprotein 3-beta-glucuronosyltransferase 1, gene B3GAT1, UniProt Q5CB03, EC 2.4.1.135
  3-O-(beta-D-galactosyl-(1->3)-beta-D-galactosyl-(1->4)-beta-D-xylosyl)-L-seryl-[protein] + UDP-alpha-D-glucuronate = 3-O-(beta-D-GlcA-(1->3)-beta-D-Gal-(1->3)-beta-D-Gal-(1->4)-beta-D-Xyl)-L-seryl-[protein] + UDP + H(+) [RHEA:24168]
  Cofactors: Mn(2+)
  Location: Golgi apparatus membrane; Single-pass type II membrane protein. Secreted
  Function: Involved in the biosynthesis of L2/HNK-1 carbohydrate epitope on glycoproteins. Can also play a role in glycosaminoglycan biosynthesis. Substrates include asialo-orosomucoid (ASOR), asialo-fetuin, and asialo-neural cell adhesion molecule. Requires sphingomyelin for activity: stearoyl-sphingomyelin was the most effective, followed by palmitoyl-sphingomyelin and lignoceroyl-sphingomyelin. Activity was demonstrated only for sphingomyelin with a saturated fatty acid and not for that with an unsaturated fatty acid, regardless of the length of the acyl group.
Member: Galactosylgalactosylxylosylprotein 3-beta-glucuronosyltransferase 2, gene B3GAT2, UniProt Q5CAZ6, EC 2.4.1.135
  3-O-(beta-D-galactosyl-(1->3)-beta-D-galactosyl-(1->4)-beta-D-xylosyl)-L-seryl-[protein] + UDP-alpha-D-glucuronate = 3-O-(beta-D-GlcA-(1->3)-beta-D-Gal-(1->3)-beta-D-Gal-(1->4)-beta-D-Xyl)-L-seryl-[protein] + UDP + H(+) [RHEA:24168]
  Cofactors: Mn(2+)
  Location: Golgi apparatus membrane; Single-pass type II membrane protein
Member: Dolichyl-diphosphooligosaccharide--protein glycosyltransferase subunit DAD1, gene DAD1, UniProt E2R4X3
  Location: Endoplasmic reticulum membrane; Multi-pass membrane protein
  Function: Subunit of the oligosaccharyl transferase (OST) complex that catalyzes the initial transfer of a defined glycan (Glc(3)Man(9)GlcNAc(2) in eukaryotes) from the lipid carrier dolichol-pyrophosphate to an asparagine residue within an Asn-Xaa-Ser/Thr consensus motif in nascent polypeptide chains, the first step in protein N-glycosylation. N-glycosylation occurs cotranslationally and the complex associates with the Sec61 complex at the channel-forming translocon complex that mediates protein translocation across the endoplasmic reticulum (ER). All subunits are required for a maximal enzyme activity.
  Evidence for the pathway: by similarity
Member: Dolichyl-diphosphooligosaccharide--protein glycosyltransferase 48 kDa subunit, gene DDOST, UniProt Q05052
  Location: Endoplasmic reticulum. Endoplasmic reticulum membrane; Single-pass type I membrane protein
  Function: Subunit of the oligosaccharyl transferase (OST) complex that catalyzes the initial transfer of a defined glycan (Glc(3)Man(9)GlcNAc(2) in eukaryotes) from the lipid carrier dolichol-pyrophosphate to an asparagine residue within an Asn-Xaa-Ser/Thr consensus motif in nascent polypeptide chains, the first step in protein N-glycosylation. N-glycosylation occurs cotranslationally and the complex associates with the Sec61 complex at the channel-forming translocon complex that mediates protein translocation across the endoplasmic reticulum (ER). All subunits are required for a maximal enzyme activity (PubMed:12887896). Required for the assembly of both SST3A- and SS3B-containing OST complexes (By similarity).
  Evidence for the pathway: by similarity
Member: Alpha-(1,6)-fucosyltransferase, gene FUT8, UniProt Q659X0, EC 2.4.1.68
  N(4)-{beta-D-GlcNAc-(1->2)-alpha-D-Man-(1->3)-[beta-D-GlcNAc-(1->2)-alpha-D-Man-(1->6)]-beta-D-Man-(1->4)-beta-D-GlcNAc-(1->4)-beta-D-GlcNAc}-L-asparaginyl-[protein] + GDP-beta-L-fucose => an N(4)-{beta-D-GlcNAc-(1->2)-alpha-D-Man-(1->3)-[beta-D-GlcNAc-(1->2)-alpha-D-Man-(1->6)]-beta-D-Man-(1->4)-beta-D-GlcNAc-(1->4)-[alpha-L-Fuc-(1->6)]-beta-D-GlcNAc}-L-asparaginyl-[protein] + GDP + H(+) [RHEA:12985]
  an N(4)-{beta-D-GlcNAc-(1->2)-alpha-D-Man-(1->3)-[alpha-D-Man-(1->6)]-beta-D-Man-(1->4)-beta-D-GlcNAc-(1->4)-beta-D-GlcNAc}-L-asparaginyl-[protein] + GDP-beta-L-fucose => an N(4)-{beta-D-GlcNAc-(1->2)-alpha-D-Man-(1->3)-[alpha-D-Man-(1->6)]-beta-D-Man-(1->4)-beta-D-GlcNAc-(1->4)-[alpha-L-Fuc-(1->6)]-beta-D-GlcNAc}-L-asparaginyl-[protein] + GDP + H(+) [RHEA:84135]
  Location: Golgi apparatus, Golgi stack membrane; Single-pass type II membrane protein
  Function: Catalyzes the addition of fucose in alpha 1-6 linkage to the first GlcNAc residue, next to the peptide chains in N-glycans. Fucosylates the reducing GlcNAc residue in complex-type N-glycans attached on the fragment crystallizable (Fc) of IgGs. Fully converts Fc glycoforms containing one or two terminal GlcNAc moieties (G0-GlcNAc and G0).
  Evidence for the pathway: by similarity
Member: 4-galactosyl-N-acetylglucosaminide 3-alpha-L-fucosyltransferase 9, gene FUT9, UniProt Q659L1, EC 2.4.1.152
  a beta-D-galactosyl-(1->4)-N-acetyl-beta-D-glucosaminyl derivative + GDP-beta-L-fucose => a beta-D-galactosyl-(1->4)-[alpha-L-fucosyl-(1->3)]-N-acetyl-beta-D-glucosaminyl derivative + GDP + H(+) [RHEA:14257]
  an alpha-Neu5Ac-(2->3)-beta-D-Gal-(1->4)-beta-D-GlcNAc-(1->3)-beta-D-Gal-(1->4)-beta-D-GlcNAc derivative + GDP-beta-L-fucose => an alpha-Neu5Ac-(2->3)-beta-D-Gal-(1->4)-beta-D-GlcNAc-(1->3)-beta-D-Gal-(1->4)-[alpha-L-Fuc-(1->3)]-beta-D-GlcNAc derivative + GDP + H(+) [RHEA:68044]
  alpha-N-glycoloylneuraminosyl-(2->3)-beta-D-galactosyl-(1->4)-N-acetyl-beta-D-glucosaminyl-(1->3)-beta-D-galactosyl-(1->4)-N-acetyl-beta-D-glucosaminyl-(1->3)-beta-D-galactosyl-(1->4)-beta-D-glucosyl-(1<->1')-ceramide + GDP-beta-L-fucose => alpha-N-glycoloylneuraminosyl-(2->3)-beta-D-galactosyl-(1->4)-N-acetyl-beta-D-glucosaminyl-(1->3)-beta-D-galactosyl-(1->4)-[alpha-L-fucosyl-(1->3)]-N-acetyl-beta-D-glucosaminyl-(1->3)-beta-D-galactosyl-(1->4)-beta-D-glucosyl-(1<->1')-ceramide + GDP + H(+) [RHEA:48388]
  alpha-D-galactosyl-(1->3)-beta-D-galactosyl-(1->4)-N-acetyl-beta-D-glucosaminyl-(1->3)-beta-D-galactosyl-(1->4)-beta-D-glucosyl-(1<->1')-ceramide + GDP-beta-L-fucose => a neolactoside IV(3)-alpha-Gal,III(3)-alpha-Fuc-nLc4Cer + GDP + H(+) [RHEA:48380]
  a neolactoside nLc4Cer + GDP-beta-L-fucose => a neolactoside III(3)-alpha-Fuc-nLc4Cer + GDP + H(+) [RHEA:48376]
  an N-acetyl-alpha-neuraminyl-(2->3)-beta-D-galactosyl-(1->4)-N-acetyl-beta-D-glucosaminyl derivative + GDP-beta-L-fucose => an alpha-Neu5Ac-(2->3)-beta-D-Gal-(1->4)-[alpha-L-Fuc-(1->3)]-beta-D-GlcNAc derivative + GDP + H(+) [RHEA:56076]
  beta-D-Gal-(1->4)-beta-D-GlcNAc-(1->3)-beta-D-Gal-(1->4)-D-Glc + GDP-beta-L-fucose => beta-D-Gal-(1->4)-[alpha-L-Fuc-(1->3)]-beta-D-GlcNAc-(1->3)-beta-D-Gal-(1->4)-D-Glc + GDP + H(+) [RHEA:77187]
  an alpha-L-Fuc-(1->2)-beta-D-Gal-(1->4)-beta-D-GlcNAc derivative + GDP-beta-L-fucose => an alpha-L-Fuc-(1->2)-beta-D-Gal-(1->4)-[alpha-L-Fuc-(1->3)]-beta-D-GlcNAc derivative + GDP + H(+) [RHEA:77191]
  Regulation: Activated by Mn2+.
  Location: Golgi apparatus, trans-Golgi network membrane; Single-pass type II membrane protein. Golgi apparatus membrane
  Evidence for the pathway: by similarity
Member: Globoside alpha-1,3-N-acetylgalactosaminyltransferase 1, gene GBGT1, UniProt Q95158, EC 2.4.1.88
  a globoside Gb4Cer (d18:1(4E)) + UDP-N-acetyl-alpha-D-galactosamine => a globoside Forssman (d18:1(4E)) + UDP + H(+) [RHEA:22164] PMID:8855242
  a globoside Gb4Cer + UDP-N-acetyl-alpha-D-galactosamine => a globoside IV3GalNAc-Gb4Cer + UDP + H(+) [RHEA:56568] PMID:10506200, PMID:8855242
  Cofactors: Mn(2+)
  Location: Golgi apparatus membrane; Single-pass type II membrane protein
Member: Dolichyl-diphosphooligosaccharide--protein glycosyltransferase subunit KCP2, gene KRTCAP2, UniProt P86229
  Location: Endoplasmic reticulum membrane; Multi-pass membrane protein
  Function: Subunit of STT3A-containing oligosaccharyl transferase (OST-A) complex that catalyzes the initial transfer of a defined glycan (Glc(3)Man(9)GlcNAc(2) in eukaryotes) from the lipid carrier dolichol-pyrophosphate to an asparagine residue within an Asn-Xaa-Ser/Thr consensus motif in nascent polypeptide chains, the first step in protein N-glycosylation. N-glycosylation occurs cotranslationally and the complex associates with the Sec61 complex at the channel-forming translocon complex that mediates protein translocation across the endoplasmic reticulum (ER). Within the OST-A complex, acts as an adapter that anchors the OST-A complex to the Sec61 complex. May be involved in N-glycosylation of APP (amyloid-beta precursor protein). Can modulate gamma-secretase cleavage of APP by enhancing endoprotelysis of PSEN1.
  Evidence for the pathway: by similarity
Member: Dolichyl-diphosphooligosaccharide--protein glycosyltransferase subunit 4, gene OST4, UniProt P0CU66
  Location: Endoplasmic reticulum membrane; Single-pass type III membrane protein
  Function: Subunit of the oligosaccharyl transferase (OST) complex that catalyzes the initial transfer of a defined glycan (Glc(3)Man(9)GlcNAc(2) in eukaryotes) from the lipid carrier dolichol-pyrophosphate to an asparagine residue within an Asn-Xaa-Ser/Thr consensus motif in nascent polypeptide chains, the first step in protein N-glycosylation. N-glycosylation occurs cotranslationally and the complex associates with the Sec61 complex at the channel-forming translocon complex that mediates protein translocation across the endoplasmic reticulum (ER). All subunits are required for a maximal enzyme activity. Specifically involved in maintaining stability of STT3A-containing OST complexes.
  Evidence for the pathway: by similarity
Member: Oligosaccharyltransferase complex subunit OSTC, gene OSTC, UniProt P86218
  Location: Endoplasmic reticulum. Membrane; Multi-pass membrane protein
  Function: Subunit of STT3A-containing oligosaccharyl transferase (OST-A) complex that catalyzes the initial transfer of a defined glycan (Glc(3)Man(9)GlcNAc(2) in eukaryotes) from the lipid carrier dolichol-pyrophosphate to an asparagine residue within an Asn-Xaa-Ser/Thr consensus motif in nascent polypeptide chains, the first step in protein N-glycosylation. N-glycosylation occurs cotranslationally and the complex associates with the Sec61 complex at the channel-forming translocon complex that mediates protein translocation across the endoplasmic reticulum (ER). Within the OST-A complex, acts as an adapter that anchors the OST-A complex to the Sec61 complex. May be involved in N-glycosylation of APP (amyloid-beta precursor protein). Can modulate gamma-secretase cleavage of APP by enhancing endoprotelysis of PSEN1.
  Evidence for the pathway: by similarity
Member: GDP-fucose protein O-fucosyltransferase 3, gene POFUT3, UniProt Q5F2N4, EC 2.4.1.221, 2.4.1.-
  L-threonyl-[protein] + GDP-beta-L-fucose => 3-O-(alpha-L-fucosyl)-L-threonyl-[protein] + GDP + H(+) [RHEA:70491]
  L-seryl-[protein] + GDP-beta-L-fucose => 3-O-(alpha-L-fucosyl)-L-seryl-[protein] + GDP + H(+) [RHEA:63644]
  Location: Endoplasmic reticulum membrane; Single-pass type II membrane protein
  Evidence for the pathway: by similarity
Member: Protein O-linked-mannose beta-1,4-N-acetylglucosaminyltransferase 2, gene POMGNT2, UniProt Q5NDE9, EC 2.4.1.312
  3-O-(alpha-D-mannosyl)-L-threonyl-[protein] + UDP-N-acetyl-alpha-D-glucosamine = 3-O-(N-acetyl-beta-D-glucosaminyl-(1->4)-alpha-D-mannosyl)-L-threonyl-[protein] + UDP + H(+) [RHEA:37663]
  Location: Endoplasmic reticulum membrane; Single-pass type II membrane protein
  Evidence for the pathway: by similarity
Member: Dolichyl-diphosphooligosaccharide--protein glycosyltransferase subunit 1, gene RPN1, UniProt E2RQ08
  Location: Endoplasmic reticulum membrane; Single-pass type I membrane protein
  Function: Subunit of the oligosaccharyl transferase (OST) complex that catalyzes the initial transfer of a defined glycan (Glc(3)Man(9)GlcNAc(2) in eukaryotes) from the lipid carrier dolichol-pyrophosphate to an asparagine residue within an Asn-Xaa-Ser/Thr consensus motif in nascent polypeptide chains, the first step in protein N-glycosylation. N-glycosylation occurs cotranslationally and the complex associates with the Sec61 complex at the channel-forming translocon complex that mediates protein translocation across the endoplasmic reticulum (ER). All subunits are required for a maximal enzyme activity.
  Evidence for the pathway: by similarity
Member: Dolichyl-diphosphooligosaccharide--protein glycosyltransferase subunit 2, gene RPN2, UniProt F1PCT7
  Location: Endoplasmic reticulum. Endoplasmic reticulum membrane; Multi-pass membrane protein
  Function: Subunit of the oligosaccharyl transferase (OST) complex that catalyzes the initial transfer of a defined glycan (Glc(3)Man(9)GlcNAc(2) in eukaryotes) from the lipid carrier dolichol-pyrophosphate to an asparagine residue within an Asn-Xaa-Ser/Thr consensus motif in nascent polypeptide chains, the first step in protein N-glycosylation. N-glycosylation occurs cotranslationally and the complex associates with the Sec61 complex at the channel-forming translocon complex that mediates protein translocation across the endoplasmic reticulum (ER). All subunits are required for a maximal enzyme activity.
  Evidence for the pathway: by similarity
Member: Dolichyl-diphosphooligosaccharide--protein glycosyltransferase subunit STT3A, gene STT3A, UniProt F1PJP5, EC 2.4.99.18
  a di-trans,poly-cis-dolichyl diphosphooligosaccharide + L-asparaginyl-[protein] = N(4)-(oligosaccharide-(1->4)-N-acetyl-beta-D-glucosaminyl-(1->4)-N-acetyl-beta-D-glucosaminyl)-L-asparaginyl-[protein] + a di-trans,poly-cis-dolichyl diphosphate + H(+) [RHEA:22980]
  Cofactors: Mg(2+), Mn(2+)
  Location: Endoplasmic reticulum membrane; Multi-pass membrane protein
  Function: Catalytic subunit of the oligosaccharyl transferase (OST) complex that catalyzes the initial transfer of a defined glycan (Glc(3)Man(9)GlcNAc(2) in eukaryotes) from the lipid carrier dolichol-pyrophosphate to an asparagine residue within an Asn-Xaa-Ser/Thr consensus motif in nascent polypeptide chains, the first step in protein N-glycosylation (By similarity). N-glycosylation occurs cotranslationally and the complex associates with the Sec61 complex at the channel-forming translocon complex that mediates protein translocation across the endoplasmic reticulum (ER) (By similarity). All subunits are required for a maximal enzyme activity (By similarity). This subunit contains the active site and the acceptor peptide and donor lipid-linked oligosaccharide (LLO) binding pockets (By similarity). STT3A is present in the majority of OST complexes and mediates cotranslational N-glycosylation of most sites on target proteins, while STT3B-containing complexes are required for efficient post-translational glycosylation and mediate glycosylation of sites that have been skipped by STT3A (PubMed:12887896). STT3A-containing OST-A complex is also required to prevent hyperglycosylation of some target proteins by preventing glycosylation of facultative sites before folding of target proteins is completed (By similarity).
  Evidence for the pathway: by similarity
Member: Dolichyl-diphosphooligosaccharide--protein glycosyltransferase subunit STT3B, gene STT3B, UniProt E2RG47, EC 2.4.99.18
  a di-trans,poly-cis-dolichyl diphosphooligosaccharide + L-asparaginyl-[protein] = N(4)-(oligosaccharide-(1->4)-N-acetyl-beta-D-glucosaminyl-(1->4)-N-acetyl-beta-D-glucosaminyl)-L-asparaginyl-[protein] + a di-trans,poly-cis-dolichyl diphosphate + H(+) [RHEA:22980]
  Cofactors: Mg(2+), Mn(2+)
  Location: Endoplasmic reticulum. Endoplasmic reticulum membrane; Multi-pass membrane protein
  Function: Catalytic subunit of the oligosaccharyl transferase (OST) complex that catalyzes the initial transfer of a defined glycan (Glc(3)Man(9)GlcNAc(2) in eukaryotes) from the lipid carrier dolichol-pyrophosphate to an asparagine residue within an Asn-Xaa-Ser/Thr consensus motif in nascent polypeptide chains, the first step in protein N-glycosylation (By similarity). N-glycosylation occurs cotranslationally and the complex associates with the Sec61 complex at the channel-forming translocon complex that mediates protein translocation across the endoplasmic reticulum (ER). All subunits are required for a maximal enzyme activity. This subunit contains the active site and the acceptor peptide and donor lipid-linked oligosaccharide (LLO) binding pockets (By similarity). STT3B is present in a small subset of OST complexes and mediates both cotranslational and post-translational N-glycosylation of target proteins: STT3B-containing complexes are required for efficient post-translational glycosylation and while they are less competent than STT3A-containing complexes for cotranslational glycosylation, they have the ability to mediate glycosylation of some nascent sites that are not accessible for STT3A. STT3B-containing complexes also act post-translationally and mediate modification of skipped glycosylation sites in unfolded proteins. Plays a role in ER-associated degradation (ERAD) pathway that mediates ubiquitin-dependent degradation of misfolded endoplasmic reticulum proteins by mediating N-glycosylation of unfolded proteins, which are then recognized by the ERAD pathway and targeted for degradation (PubMed:12887896).
  Evidence for the pathway: by similarity
Member: Dolichyl-diphosphooligosaccharide--protein glycosyltransferase subunit TMEM258, gene TMEM258, UniProt E2RKN8
  Location: Membrane; Multi-pass membrane protein. Endoplasmic reticulum. Cytoplasm
  Function: Subunit of the oligosaccharyl transferase (OST) complex that catalyzes the initial transfer of a defined glycan (Glc(3)Man(9)GlcNAc(2) in eukaryotes) from the lipid carrier dolichol-pyrophosphate to an asparagine residue within an Asn-Xaa-Ser/Thr consensus motif in nascent polypeptide chains, the first step in protein N-glycosylation. N-glycosylation occurs cotranslationally and the complex associates with the Sec61 complex at the channel-forming translocon complex that mediates protein translocation across the endoplasmic reticulum (ER). All subunits are required for a maximal enzyme activity.
  Evidence for the pathway: by similarity
